Reaction: superoxide (MNXM1107906) + histamine (MNXM635) + H2O (WATER) = imidazole-4-acetaldehyde (MNXM1745) + NH4(+) (MNXM729302) + H2O2 (MNXM732620)
Not balanced or not checked.
Compounds:
- superoxide (MNXM1107906; chebi:18421), O2, charge -1, SMILES [O][O-]
- histamine (MNXM635; chebi:58432), C5H10N3, charge 1, SMILES [NH3+]CCC1=CNC=N1
- H2O (WATER; mnx:WATER), H2O, charge 0, SMILES [H]O[H]
- imidazole-4-acetaldehyde (MNXM1745; chebi:27398), C5H6N2O, charge 0, SMILES O=CCC1=CNC=N1
- NH4(+) (MNXM729302; chebi:28938), H4N, charge 1, SMILES [H][N+]([H])([H])[H]
- H2O2 (MNXM732620; chebi:16240), H2O2, charge 0, SMILES [H]OO[H]

The same reaction in each source database:
- ModelSEED: H2O + Histamine + O2- = NH3 + H2O2 + Imidazole acetaldehyde

Names: RXN4LZ-7432.c; diamine oxidase
EC numbers: 1.4.3.22 (diamine oxidase)
Source identifiers: ModelSEED rxn28876
MetaNetX MNXR178592
